KHSRP: innate immunity interactions
Curated in InnateDB. Organism: Homo sapiens.

- KHSRP physically associates with TNF mRNA (physical association; TNF DNA). ribonuclease assay, T cell, T-lymphocyte cell line, PMID 15175153
- RNF2 (RING1B) physically associates with KHSRP (physical association). anti bait coimmunoprecipitation, epithelial cell, prostate gland, PMID 24457600